iCstr1197FB23 (BioModels MODEL2304270003): Pantothenate and CoA biosynthesis
Organism: Corynebacterium striatum
15 reactions and 14 genes.

- H+ + 2 Pyruvate -> (S)-2-Acetolactate + CO2 in the default. Acetolactate synthase (EC 2.2.1.6), encoded by I6J27_12730 or (I6J27_10370 and I6J27_10375).
- (R)-2,3-Dihydroxy-3-methylbutanoate + Nicotinamide adenine dinucleotide phosphate <-> (S)-2-Acetolactate + H+ + Nicotinamide adenine dinucleotide phosphate - reduced in the default. Ketol-acid reductoisomerase (2,3-dihydroxy-3-methylbutanoate) (EC 1.1.1.383, 1.1.1.86), encoded by I6J27_10365.
- (R)-2,3-Dihydroxy-3-methylbutanoate -> 3-Methyl-2-oxobutanoate + H2O in the default. Dihydroxy-acid dehydratase (2,3-dihydroxy-3-methylbutanoate) (EC 4.2.1.9), encoded by I6J27_10385.
- 3-Methyl-2-oxobutanoate + H2O + 5,10-Methylenetetrahydrofolate -> 2-Dehydropantoate + 5,6,7,8-Tetrahydrofolate in the default. 3-methyl-2-oxobutanoate hydroxymethyltransferase (EC 2.1.2.11), encoded by I6J27_06210.
- 2-Dehydropantoate + H+ + Nicotinamide adenine dinucleotide phosphate - reduced -> Nicotinamide adenine dinucleotide phosphate + (R)-Pantoate in the default. 2-dehydropantoate 2-reductase (EC 1.1.1.169), encoded by I6J27_04975.
- Beta-Alanine + ATP + (R)-Pantoate -> AMP + H+ + (R)-Pantothenate + Diphosphate in the default. Pantothenate synthase (EC 6.3.2.1), encoded by I6J27_04970 or I6J27_06205.
- ATP + (R)-Pantothenate -> D-4'-Phosphopantothenate + ADP + H+ in the default. Pantothenate kinase (EC 2.7.1.33), encoded by I6J27_11420.
- D-4'-Phosphopantothenate + ATP + L-Cysteine -> N-((R)-4-Phosphopantothenoyl)-L-cysteine + AMP + H+ + Diphosphate in the default. 4'-Phosphopantothenate:L-cysteine ligase (EC 6.3.2.5), encoded by I6J27_09940.
- N-((R)-4-Phosphopantothenoyl)-L-cysteine + H+ -> CO2 + Pantetheine 4'-phosphate in the default. Phosphopantothenoylcysteine decarboxylase (EC 4.1.1.36), encoded by I6J27_09940.
- ATP + H+ + Pantetheine 4'-phosphate -> Dephospho-CoA + Diphosphate in the default. Pantetheine-phosphate adenylyltransferase (EC 2.7.7.3), encoded by I6J27_10020.
- ATP + Dephospho-CoA -> ADP + Coenzyme A + H+ in the default. Dephospho-CoA kinase (EC 2.7.1.24), encoded by I6J27_09035.
- ATP + Pantetheine <-> ADP + H+ + Pantetheine 4'-phosphate in the default. ATP:pantetheine 4-phosphotransferase (EC 2.7.1.33, 2.7.1.34), encoded by I6J27_11420.
- ATP + N-Pantothenoylcysteine <-> N-((R)-4-Phosphopantothenoyl)-L-cysteine + ADP + H+ in the default. ATP:pantothenoyl-L-cysteine 4-phosphotransferase (EC 2.7.1.33), encoded by I6J27_11420.
- 2-Oxoglutarate + L-Valine <-> 3-Methyl-2-oxobutanoate + L-Glutamate in the default. Valine transaminase (EC 2.6.1.42, 2.6.1.6), encoded by I6J27_07170.
- H+ + N-Pantothenoylcysteine -> CO2 + Pantetheine in the default. PNCDC (EC 4.1.1.30), encoded by I6J27_11420.